L-arabinonate dehydratase
Rhea reaction RHEA:20968

Enzyme classification: EC 4.2.1.25, L-arabinonate dehydratase
Equation: L-arabinonate = 2-dehydro-3-deoxy-L-arabinonate + H2O
Left side:
- L-arabinonate: CHEBI:16501; formula C5H9O6, charge -1; SMILES O=C([O-])[C@H](O)[C@@H](O)[C@@H](O)CO
Right side:
- 2-dehydro-3-deoxy-L-arabinonate: CHEBI:35173; formula C5H7O5, charge -1; SMILES O=C([O-])C(=O)C[C@@H](O)CO
- H2O [water]: CHEBI:15377; formula H2O, charge 0; SMILES O
Reaction SMILES (left to right): O=C([O-])[C@H](O)[C@@H](O)[C@@H](O)CO>>O=C([O-])C(=O)C[C@@H](O)CO.[H]O[H]
Status: approved, chemically balanced.
Gene Ontology function: GO:0050020 L-arabinonate dehydratase activity
Cross-references: MetaCyc L-ARABINONATE-DEHYDRATASE-RXN; KEGG R02522

Enzymes curated in Swiss-Prot (2 proteins, 2 organisms):
- Azospirillum brasilense: araC, L-arabonate dehydratase (Q1JUQ1; experimental; PMID:16950779)
- Rhizobium leguminosarum bv. trifolii (strain WSM2304): araD, L-arabinonate dehydratase (B5ZZ34; experimental; PMID:27102126)

Literature: PMID:16950779
